Gentamicin biosynthesis in Micromonospora echinospora (Micromonospora purpurea)

Class: Antibiotic biosynthesis

Member: 2-deoxy-scyllo-inosamine dehydrogenase, gene gacH, UniProt Q70KF0, EC 1.1.1.329
  2-deoxy-scyllo-inosamine + NADP(+) = 3-amino-2,3-dideoxy-scyllo-inosose + NADPH + H(+) [RHEA:33879]
  2-deoxy-scyllo-inosamine + NAD(+) = 3-amino-2,3-dideoxy-scyllo-inosose + NADH + H(+) [RHEA:33883]
  Cofactors: Zn(2+)
  Function: Catalyzes the oxidation of 2-deoxy-scyllo-inosamine (DOIA) with NAD(+) or NADP(+), forming 3-amino-2,3-dideoxy-scyllo-inosose (amino-DOI).
Member: L-glutamine:2-deoxy-scyllo-inosose aminotransferase, gene gntA, UniProt Q6QVU4, EC 2.6.1.100, 2.6.1.101
  2-deoxy-L-scyllo-inosose + L-glutamine = 2-deoxy-scyllo-inosamine + 2-oxoglutaramate [RHEA:34147]
  3-amino-2,3-dideoxy-scyllo-inosose + L-glutamine = 2-deoxystreptamine + 2-oxoglutaramate [RHEA:34151]
  Cofactors: pyridoxal 5'-phosphate
Member: 2-deoxy-scyllo-inosose synthase, gene gtmA, UniProt Q70KD0, EC 4.2.3.124
  D-glucose 6-phosphate = 2-deoxy-L-scyllo-inosose + phosphate [RHEA:33071]
  Cofactors: NAD(+), Co(2+)
Member: Putative L-glutamine:3-amino-2,3-dideoxy-scyllo-inosose aminotransferase, gene gtmD, UniProt Q70KD4, EC 2.6.1.101
  3-amino-2,3-dideoxy-scyllo-inosose + L-glutamine = 2-deoxystreptamine + 2-oxoglutaramate [RHEA:34151]
  Cofactors: pyridoxal 5'-phosphate
